GABRG3
Organism: Homo sapiens
Protein name: Gamma-aminobutyric acid receptor subunit gamma-3

Ligands in cell-cell communication lists:
- gamma-Aminobutyric acid: listed by MEBOCOST, MetaLinksDB; metabolite receptor; metabolite activation
- GABA (made or released through GAD1+GAD2+SLC32A1): listed by NeuronChatDB; Neurotransmitter
- NPTN (Neuroplastin): listed by NicheNet v1; predicted